A KEGG ortholog group

[Functional classification]
KEGG Orthology (KO) > Brite Hierarchies > Protein families: genetic information processing > Transfer RNA biogenesis
Enzymes > 2. Transferases > 2.1  Transferring one-carbon groups > 2.1.1  Methyltransferases > 2.1.1.35  tRNA (uracil54-C5)-methyltransferase
Transfer RNA biogenesis > Prokaryotic type > tRNA modification factors > Methyltransferases

Name of this ortholog: tRNA (uracil-5-)-methyltransferase
KEGG ortholog K00557
Symbol: trmA
EC: 2.1.1.35

[Genes in model organisms]
Escherichia coli K-12 MG1655: trmA
Pseudomonas aeruginosa PAO1: trmA

[Cross-references]
COG: COG2265
GO: 0030697

[References]
Hou YM and Perona JJ. Stereochemical mechanisms of tRNA methyltransferases. FEBS Lett 584:278-86 (2010) doi:10.1016/j.febslet.2009.11.075
Walbott H et al. The crystal structure of Pyrococcus abyssi tRNA (uracil-54, C5)-methyltransferase provides insights into its tRNA specificity. Nucleic Acids Res 36:4929-40 (2008) doi:10.1093/nar/gkn437
Ny T and Bjork GR. Cloning and restriction mapping of the trmA gene coding for transfer ribonucleic acid (5-methyluridine)-methyltransferase in Escherichia coli K-12. J Bacteriol 142:371-9 (1980) PMID:6247318
